A biosynthetic gene cluster
Organism: Penicillium aethiopicum (NCBI taxon 36650)
Biosynthetic class: PKS, Iterative type I
Locus: GU574478.1. Evidence linking the locus to the compound: Knock-out studies; Enzymatic assays; Heterologous expression; Gene expression correlated with compound production
Annotation: completeness complete, quality questionable.

Genes, in cluster order
ADI24961.1 (351 aa, + strand): unknown
ADI24962.1 (366 aa, - strand): unknown
ADI24963.1 (211 aa, - strand): unknown
ADI24964.1 (653 aa, + strand): unknown. predicted role: biosynthetic, additional
GsfR2 (ADI24952.1; 415 aa, - strand): GsfR2
GsfK (ADI24951.1; 251 aa, + strand): ketoreductase. predicted role: biosynthetic, additional
GsfR1 (ADI24950.1; 688 aa, - strand): GsfR1
GsfJ (ADI24949.1; 554 aa, + strand): GsfJ. predicted role: transport
GsfI (ADI24948.1; 533 aa, + strand): halogenase. predicted role: biosynthetic, additional; domains Trp_halogenase
GsfA (ADI24953.1; 1790 aa, + strand): NR-PKS (SAT-KS-AT-PT-ACP). predicted role: biosynthetic; domain order SAT - PKS_KS(Iterative-KS) - PKS_AT - PT - ACP
GsfB (ADI24954.1; 419 aa, - strand): (3-OH) O-methyltransferase. predicted role: biosynthetic, additional
GsfC (ADI24955.1; 396 aa, - strand): (9-OH), O-methyltransferase. predicted role: biosynthetic, additional
GsfD (ADI24956.1; 378 aa, + strand): (5-OH), O-methyltransferase. predicted role: biosynthetic, additional
GsfE (ADI24957.1; 377 aa, - strand): short-chain dehydrogenase/reductase
GsfF (ADI24958.2; 504 aa, + strand): cytochrome P450. predicted role: biosynthetic, additional; domains p450
ADI24959.1 (299 aa, - strand): GsfG
ADI24960.1 (237 aa, + strand): GsfH
ADI24965.1 (783 aa, - strand): unknown
ADI24966.1 (157 aa, - strand): unknown
ADI24967.1 (411 aa, + strand): unknown
ADI24968.1 (701 aa, + strand): unknown

References: PMID 23978092, PMID 22942257, PMID 22191585, PMID 20534346, PMID 15985553, PMID 588267, PMID 864701, PMID 4583106, doi:10.1021/cb400541z, doi:10.1016/j.chembiol.2010.03.015

This cluster makes griseofulvin, epidechlorogriseofulvin (MIBiG BGC0000070).

Compounds
griseofulvin: also called grisovin, fulvicin, spirofulvin, griseofulvinum, grisactin; C17H17ClO6, 352.0714 Da; class Cyclic polyketide, Polycyclic polyketide; SMILES COC1=CC(OC)=C(Cl)C2=C1C(=O)C1(O2)[C@H](C)CC(=O)C=C1OC; bioactivity: antifungal, cytotoxic; structure evidence: Mass spectrometry [doi:10.1021/cb400541z, doi:10.1016/j.chembiol.2010.03.015]; database ids pubchem:441140, npatlas:NPA02483
epidechlorogriseofulvin: C17H18O6, 318.1103 Da; class Cyclic polyketide, Polycyclic polyketide; SMILES COC1=CC(OC)=C2C(OC3(C(C)CC(=O)C=C3OC)C2=O)=C1; structure evidence: Mass spectrometry [doi:10.1021/cb400541z, doi:10.1016/j.chembiol.2010.03.015]; database ids npatlas:NPA019749